Methylglyoxal degradation in Arabidopsis thaliana (Mouse-ear cress)

Class: Secondary metabolite metabolism

Sub-pathway: (R)-lactate from methylglyoxal
Step 1 of 2: Lactoylglutathione lyase, gene At1g08110, UniProt Q8H0V3, EC 4.4.1.5
  (R)-S-lactoylglutathione = methylglyoxal + glutathione [RHEA:19069]
  Cofactors: Zn(2+)
  Function: Catalyzes the conversion of hemimercaptal, formed from methylglyoxal and glutathione, to S-lactoylglutathione.
Step 1 of 2: Probable lactoylglutathione lyase, chloroplastic, gene At1g67280, UniProt Q8W593, EC 4.4.1.5
  (R)-S-lactoylglutathione = methylglyoxal + glutathione [RHEA:19069]
  Cofactors: Zn(2+)
  Location: Plastid, chloroplast stroma
  Function: Catalyzes the conversion of hemimercaptal, formed from methylglyoxal and glutathione, to S-lactoylglutathione.
Step 1 of 2: Lactoylglutathione lyase GLX1, gene GLX1 (At1g11840), UniProt O65398, EC 4.4.1.5
  (R)-S-lactoylglutathione = methylglyoxal + glutathione [RHEA:19069]
  Cofactors: Zn(2+)
  Function: Catalyzes the conversion of hemimercaptal, formed from methylglyoxal and glutathione, to S-lactoylglutathione.
  Evidence for the pathway: by similarity
Step 2 of 2: Hydroxyacylglutathione hydrolase 2, mitochondrial, gene At2g31350, UniProt Q9SID3, EC 3.1.2.6
  an S-(2-hydroxyacyl)glutathione + H2O = a 2-hydroxy carboxylate + glutathione + H(+) [RHEA:21864] PMID:16227621
  Cofactors: Fe(3+), Fe(2+), Zn(2+)
  Location: Mitochondrion
  Function: Thiolesterase that catalyzes the hydrolysis of S-D-lactoyl-glutathione to form glutathione and D-lactic acid.
Step 2 of 2: Hydroxyacylglutathione hydrolase 1, mitochondrial, gene GLX2-1 (At2g43430), UniProt O24495, EC 3.1.2.6
  an S-(2-hydroxyacyl)glutathione + H2O = a 2-hydroxy carboxylate + glutathione + H(+) [RHEA:21864]
  Cofactors: Fe(2+), Fe(3+), Zn(2+)
  Location: Mitochondrion
  Function: Thiolesterase that catalyzes the hydrolysis of S-D-lactoyl-glutathione to form glutathione and D-lactic acid.
Step 2 of 2: Hydroxyacylglutathione hydrolase cytoplasmic, gene GLX2-2 (At3g10850), UniProt O24496, EC 3.1.2.6
  an S-(2-hydroxyacyl)glutathione + H2O = a 2-hydroxy carboxylate + glutathione + H(+) [RHEA:21864] PMID:11085979, PMID:19834746
  Cofactors: Fe(2+), Zn(2+), Fe(3+)
  Location: Cytoplasm
Step 2 of 2: Probable hydroxyacylglutathione hydrolase 2, chloroplastic, gene GLX2-4 (At1g06130), UniProt Q8LDW8, EC 3.1.2.6
  an S-(2-hydroxyacyl)glutathione + H2O = a 2-hydroxy carboxylate + glutathione + H(+) [RHEA:21864]
  Cofactors: Fe(2+), Zn(2+), Fe(3+)
  Location: Plastid, chloroplast
